A lipid-related gene of Mus musculus (LIPID MAPS Proteome Database).

Similarity: Belongs to the glycosyl hydrolase 27 family.
Subunit: Homodimer.
GO function: alpha-galactosidase activity (IDA)
GO process: glycoside catabolic process (IBA); glycosylceramide catabolic process (IDA); oligosaccharide metabolic process (IBA)
GO component: lysosome (IDA)
Domains: Aldolase-type TIM barrel; Glycoside hydrolase superfamily; Glycoside hydrolase, clan GH-D; Glycoside hydrolase, family 27; Glycosyl hydrolase, family 13, all-beta

The entry described above is Gla, galactosidase, alpha (Mus musculus).